mithramycin biosynthetic gene cluster from Streptomyces argillaceus (MIBiG BGC0000246)

Organism: Streptomyces argillaceus (NCBI taxon 41951)
Biosynthetic class: PKS
Locus: AJ007932.2
Annotation: completeness unknown, quality questionable, entry retired (Duplicate of BGC0000247).

Compounds
mithramycin: C52H76O24, 1084.4727 Da; SMILES C[C@@H]1[C@H]([C@@H](C[C@@H](O1)O[C@@H]2C[C@@H](O[C@@H]([C@H]2O)C)OC3=CC4=CC5=C(C(=O)[C@H]([C@@H](C5)[C@@H](C(=O)[C@H]([C@@H](C)O)O)OC)O[C@H]6C[C@H]([C@@H]([C@H](O6)C)O)O[C@H]7C[C@H]([C@H]([C@H](O7)C)O)O[C@H]8C[C@]([C@@H]([C@H](O8)C)O)(C)O)C(=C4C(=C3C)O)O)O)O; bioactivity: antibacterial, cytotoxic; database ids pubchem:163659

Genes, in cluster order
mtmD (CAA07754.1; 355 aa, + strand): dTDP-glucose synthase. predicted role: biosynthetic, additional
mtmE (CAA07755.1; 331 aa, + strand): dTDP-glucose 4,6-dehydratase. predicted role: biosynthetic, additional; domain order NAD_binding_4
mtmTII (CAA07756.1; 253 aa, - strand): ketoreductase. predicted role: biosynthetic, additional; domain order PKS_KR
mtmOII (CAA07757.1; 531 aa, - strand): oxygenase. predicted role: biosynthetic, additional
mtmOIII (CAA07758.1; 99 aa, - strand): oxygenase
mtmL (CAA07759.1; 514 aa, - strand): acyl CoA ligase. predicted role: biosynthetic, additional; domain order AMP-binding
mtmQ (CAA07760.1; 315 aa, - strand): aromatase. predicted role: biosynthetic, additional; domain order Polyketide_cyc2
mtmX (CAA07761.1; 150 aa, + strand): cyclase
mtmP (CAA07762.1; 422 aa, + strand): ketoacyl synthase. predicted role: biosynthetic; domain order PKS_KS(Iterative-KS)
mtmK (CAA07763.1; 408 aa, + strand): mtmK protein. predicted role: biosynthetic; domain order PKS_KS(Iterative-KS)
mtmS (CAA07764.1; 85 aa, + strand): acyl carrier protein. predicted role: biosynthetic, additional; domain order ACP
mtmTI (CAA07765.1; 254 aa, + strand): ketoreductase. predicted role: biosynthetic, additional; domain order PKS_KR
mtmOI (CAA07766.1; 436 aa, + strand): oxygenase. predicted role: biosynthetic, additional
mtmY (CAA07767.1; 257 aa, + strand): cyclase
mtmTIII (CAA07768.1; 247 aa, - strand): ketoreductase. predicted role: biosynthetic, additional; domain order PKS_KR
mtmC (CAB96549.1; 421 aa, - strand): D-mycarose 3-C-methyltransferase
mtmU (CAB96550.1; 328 aa, - strand): D-oliose 4-ketoreductase. predicted role: biosynthetic, additional
mtmV (CAB96551.1; 486 aa, - strand): D-olivose, D-oliose and D-mycarose 2,3-dehydratase

References: PMID 8654997, PMID 9150235, PMID 10102355, PMID 11254130

See also: BGC0000247